Caption: (A) Overview of this study. The membrane-tethered peptide activates human GPCR, which is heterologously produced in yeast, thereby activating the chimeric Gα proteins. This promotes the mitogen-activated protein kinase (MAPK) cascade and transcription factor Ste12p. Phosphorylated Ste12p induces transcription of the GFP reporter gene by binding to a pheromone response element in the FIG1 promoter. (B) Functional domains encoded by the membrane-tethered peptide plasmids. After processing by the secretory pathway, the signal sequence and glycosyl-phosphatidylinositol (GPI) targeting sequence are cleaved and the peptide sequence, which contains a free N-terminus, is tethered on the plasma membrane by GPI covalently linked to the C-terminus.
Paper: Bright Fluorescence Monitoring System Utilizing Zoanthus sp. Green Fluorescent Protein (ZsGreen) for Human G-Protein-Coupled Receptor Signaling in Microbial Yeast Cells. Yasuyuki Nakamura, et al. PLoS One. 2013;8(12):e82237. PMC3855394, F1
Pathway figure: Bright Fluorescence Monitoring System Utilizing Zoanthus sp. Green Fluorescent Protein (ZsGreen) for Human G-Protein-Coupled Receptor Signaling in Microbial Yeast Cells
